Trim23 (MGI:MGI:1933161)
Organism: Mus musculus
Type: Gene Ontology causal activity model

Other statements:
- Trim23 (located in cytoplasm) [direct assay: PMID 11331580]
- Trim23 (located in nucleus) [direct assay: PMID 11331580]